CUP1-2 (SGD:S000001097)
GO-CAM causal activity model. Organism: Saccharomyces cerevisiae S288C.

Annotated activities:
- CUP1-2 has antioxidant activity [direct assay: PMID 8367458]
- CUP1-2 has cadmium ion binding [direct assay: PMID 3902832]
- CUP1-2 has copper ion binding [direct assay: PMID 3902832]
- CUP1-2 acts in removal of superoxide radicals [direct assay: PMID 8367458]
- CUP1-2 acts occurs in mitochondrial intermembrane space [direct assay: PMID 36503220]
- CUP1-2 acts in detoxification of copper ion [mutant phenotype: PMID 3536930]
- CUP1-2 acts in detoxification of cadmium ion [mutant phenotype: PMID 3536930]
- CUP1-2 acts in response to copper ion [mutant phenotype: PMID 6370791]
- CUP1-2 has superoxide dismutase activity [mutant phenotype: PMID 8367458]
Other statements:
- CUP1-2 (located in cytosol) [high throughput direct assay: PMID 26928762]